NECTIN1 is the receptor for herpes simplex virus 1/HHV-1 envelope glycoprotein D (Human).
GO-CAM causal activity model. Organism: Homo sapiens, Human alphaherpesvirus 1 strain 17, Human herpesvirus 2 strain 333.
Gene products: NECTIN1, gD

Activities in causal order:
1. receptor ligand activity, enabled by gD [direct assay: PMID 22146396]
   input: NECTIN1 [PMID 22146396]
   occurs in: virion membrane [GO_REF:0000024]
   part of: symbiont entry into host cell [PMID 22146396]
   directly positively regulates (+) step 2 (NECTIN1 virus receptor activity) [direct assay: PMID 25231300]
2. virus receptor activity, enabled by NECTIN1 [direct assay: PMID 22146396]
   occurs in: plasma membrane [PMID 34587223]
   part of: symbiont entry into host cell [PMID 22146396]